Equation: 3''-O-acetyl-ADP-D-ribose + H2O = ADP-D-ribose + acetate + H(+)
Left side:
- 3''-O-acetyl-ADP-D-ribose [3''-O-acetyl-ADP-D-ribose(2−)]: CHEBI:142723; formula C17H23N5O15P2, charge -2; SMILES CC(=O)O[C@@H]1[C@@H](COP(=O)([O-])OP(=O)([O-])OC[C@H]2O[C@@H](n3cnc4c(N)ncnc43)[C@H](O)[C@@H]2O)OC(O)[C@@H]1O
- H2O [water]: CHEBI:15377; formula H2O, charge 0; SMILES O
Right side:
- ADP-D-ribose [ADP-D-ribose(2−)]: CHEBI:57967; formula C15H21N5O14P2, charge -2; SMILES Nc1ncnc2c1ncn2[C@@H]1O[C@H](COP(=O)([O-])OP(=O)([O-])OC[C@H]2OC(O)[C@H](O)[C@@H]2O)[C@@H](O)[C@H]1O
- acetate: CHEBI:30089; formula C2H3O2, charge -1; SMILES CC(=O)[O-]
- H(+) [hydron]: CHEBI:15378; formula H, charge 1; SMILES [H+]
Reaction SMILES (left to right): CC(=O)O[C@@H]1[C@@H](COP(=O)([O-])OP(=O)([O-])OC[C@H]2O[C@@H](N3/C=N\C4=C(N)N=CN=C43)[C@H](O)[C@@H]2O)OC(O)[C@@H]1O.[H]O[H]>>NC1=C2/N=C\N([C@@H]3O[C@H](COP(=O)([O-])OP(=O)([O-])OC[C@H]4OC(O)[C@H](O)[C@@H]4O)[C@@H](O)[C@H]3O)C2=NC=N1.CC(=O)[O-].[H+]
Status: approved, chemically balanced.

Enzymes curated in Swiss-Prot (25 proteins, 24 organisms):
- Escherichia coli (strain K12): ymdB (P0A8D6; experimental; PMID:21257746, PMID:26481419)
- Bos taurus (Bovine): MACROD1 (Q2KHU5; by similarity)
- Citrobacter koseri (strain ATCC BAA-895 / CDC 4225-83 / SGSC4696): ymdB (A8AI35; by sequence model)
- Citrobacter rodentium (strain ICC168) (Citrobacter freundii biotype 4280): ymdB (D2TT52; by sequence model)
- Cronobacter sakazakii (strain ATCC BAA-894) (Enterobacter sakazakii): ymdB (A7MG20; by sequence model)
- Cronobacter turicensis (strain DSM 18703 / CCUG 55852 / LMG 23827 / z3032): ymdB (C9Y0V8; by sequence model)
- Enterobacter cloacae subsp. cloacae (strain ATCC 13047 / DSM 30054 / NBRC 13535 / NCTC 10005 / WDCM 00083 / NCDC 279-56): ymdB (D5CE05; by sequence model)
- Enterobacter sp. (strain 638): ymdB (A4W960; by sequence model)
- Escherichia coli O157:H7: ymdB (P0A8D8; by sequence model)
- Escherichia coli O6:H1 (strain CFT073 / ATCC 700928 / UPEC): ymdB (P0A8D7; by sequence model)
- Escherichia fergusonii (strain ATCC 35469 / DSM 13698 / CCUG 18766 / IAM 14443 / JCM 21226 / LMG 7866 / NBRC 102419 / NCTC 12128 / CDC 0568-73): ymdB (B7LT90; by sequence model)
- Homo sapiens (Human): MACROD1 (Q9BQ69; physiological direction left-to-right; curator inference; PMID:21257746)
- Klebsiella variicola (strain 342) (Klebsiella pneumoniae): ymdB (B5XXK9; by sequence model)
- Klebsiella variicola (strain At-22): ymdB (D3RKJ0; by sequence model)
- Mus musculus (Mouse): Macrod1 (Q922B1; by similarity)
- Pantoea vagans (strain C9-1) (Pantoea agglomerans (strain C9-1)): ymdB2 (E1PL40; by sequence model); ymdB1 (E1SDF1; by sequence model)
- Rattus norvegicus (Rat): Macrod1 (Q8K4G6; by similarity)
- Salmonella agona (strain SL483): ymdB (B5F961; by sequence model)
- Salmonella gallinarum (strain 287/91 / NCTC 13346): ymdB (B5RBF3; by sequence model)
- Salmonella newport (strain SL254): ymdB (B4T2X8; by sequence model)
- Salmonella typhi: ymdB (P67342; by sequence model)
- Salmonella typhimurium (strain LT2 / SGSC1412 / ATCC 700720): ymdB (P67341; by sequence model)
- Shigella dysenteriae serotype 1 (strain Sd197): ymdB (Q32E73; by sequence model)
- Shigella flexneri serotype 5b (strain 8401): ymdB (Q0T5Z6; by sequence model)

Literature: PMID:26481419, PMID:21257746, PMID:29410655

Enzyme classification: EC 3.1.1.106, O-acetyl-ADP-ribose deacetylase
Gene Ontology function: GO:0061463 O-acetyl-ADP-ribose deacetylase activity
Cross-references: EcoCyc RXN-19911; MetaCyc RXN-19911
Rhea entry RHEA:59244.
